Complex: ANO1-COPB1 complex
Species: Homo sapiens
Database: CORUM
Description: These experiments provided evidence for direct protein–protein interactions between beta-COP, which is a subunit of Coat Protein Complex I (COPI), and ANO1 channels. Specifically, beta-COP suppressed the surface expression of ANO1 and reduced ANO1-mediated chloride currents.
Functions: regulation of chloride transport
Cell line: HEK293 cells, glioblastoma
Purification: affinity chromatography technology
Reference: PMID 27207835

Subunits (2):
- ANO1 (anoctamin 1): Anoctamin-1
- COPB1 (coat protein complex I subunit beta 1): Coatomer subunit beta
